Curated chemical-gene interactions, Comparative Toxicogenomics Database
Organism: Homo sapiens

Interactions in context:
- the compound binds to and results in decreased activity of CALCRL protein (PMID 19346171)

Compound: olcegepant (MeSH C406305)
